Pathway figure: Schematic diagram of a simplified model for glucose-mediated mitochondrial transport regulation
Paper: Spatial control of neuronal metabolism through glucose-mediated mitochondrial transport regulation. Anamika Agrawal, et al. eLife. 2018;7:e40986. PMC6322862, Figure 1
Candidate Homo sapiens genes, from OCR of the figure and alias matching: GAA, OGT, OGA, MAX

Caption: (a) Myelinated axonal region, with glucose entry localized at the nodes of Ranvier. Mitochondria accumulate at nodes due to the higher glucose concentration (b) Unmyelinated axonal region, subject to a linear glucose gradient. Glucose permeability is uniform throughout, with mitochondrial accumulation occuring at the region of high external glucose (c) Key steps of the metabolic pathway linking glucose availability and mitochondrial halting. (d) Mitochondrial transport states and rates of transition between them ( represents retrograde and anterograde motion, represents the stationary state).
